Organism: Mus musculus
Source: PhosphoSitePlus regulatory sites

Modified sites with a known effect (5):
- S233 phosphorylation: HASSSAQsPCGSPGM | function: molecular association, regulation | protein binding: SLC3A2 (induced) | note: negatively regulates amino acid signaling | PMID 29538402
- S237 phosphorylation: SAQSPCGsPGMKRTE | function: molecular association, regulation | protein binding: SLC3A2 (induced) | note: negatively regulates amino acid signaling | PMID 29538402
- S245 phosphorylation: PGMKRTEsRQHLSVE | process: signaling pathway regulation | note: regulates colon permeability; Regulates SPS pathway | PMID 33548500
- S1417 phosphorylation: INRERQKsLTLTPTR | process: neural plasticity; cell motility, induced; cell growth, induced | note: enhances proliferative and migratory responses in fibroblasts, facilitates tumor growth; regulates cardiac repair processes after myocardial infarction and prevents mortality due to cardiac rupture | PMID 25378165; 25732845; 26393439
- Y1801 phosphorylation: QSKDSNPyATLPRAS | function: intracellular localization | process: apoptosis, inhibited | PMID 28375676

Protein: Ccdc88a (coiled coil domain containing 88A)
Protein type: Actin-binding
UniProt: Q5SNZ0
